Organisms with evidence: Chlamydomonas reinhardtii
Source: PlantCyc 17.0

Reaction steps:
1. (3S)-2,3-epoxy-2,3-dihydrosqualene => cycloartenol (EC 5.4.99.8)
   enzyme: cycloartenol synthase [Kandelia candel], encoded by KcCAS; evidence: PMID 17617700. Note: A cDNA clone was isolated from roots of K. candel and the cDNA encoded an oxidosqualene cyclase. The deduced amino acid sequence showed 82% homology to cycloartenol synthase from Lotus japonicus (OSC5) and Ricinus cummunis (RcCAS), suggesting that these are cycloartenol synthases of K. candel. The cDNA was recombinantly expressed in yeast deficient in lanosterol synthase. The cDNA was shown to be a cycloartenol synthase that catalyzes the formation of cycloartenol
   enzyme: cycloartenol synthase [Avena strigosa], encoded by cs1; evidence: PMID 11606766. Note: A cDNA clone was isolated from 3 day old seedlings of wild type diploid oat Avena strigosa accesion S75. The cDNA was recombinantly expressed in yeast. The cDNA was shown to express an enzyme that catalyzed the formation of cycloartenol.The gene is called AsCS1.
   enzyme: cycloartenol synthase [Panax ginseng], encoded by OSCPNX1; evidence: PMID 9746369. Note: A cDNA was isolated from suspended cells of hairy roots of Panax ginseng. The cDNA was recombinantly expressed in yeast cells and the molecular weight of the protein was determined at 86.1 kDa. The protein was shown to catalyze the conversion of (3S)-2,3-epoxy-2,3-dihydrosqualene to cycloartenol.
   enzyme: cycloartenol synthase [Rhizophora stylosa], encoded by RcCAS; evidence: PMID 17617700. Note: A cDNA clone was isolated from leaves of R. stylos and the cDNA encoded an oxidosqualene cyclase. The deduced amino acid sequence showed 82% homology to cycloartenol synthase from Lotus japonicus (OSC5) and Ricinus cummunis (RcCAS), suggesting that it is a cycloartenol synthase of R. stylos. The cDNA was recombinantly expressed in yeast deficient in lanosterol synthase. The cDNA was shown to be a cycloartenol synthase that catalyzes the formation of cycloartenol
   enzyme: cycloartenol synthase [Adiantum capillus-veneris], encoded by ACX; evidence: PMID 18154734. Note: A cDNA clone was isolated from the aerial parts of Adiantum capillus-veneris. The cDNA was recombinantly expressed in yeast mutant as shown to be a cycloartenol synthase called ACX. This enzyme was phylogenetically in the cluster of higher plants CASs.
   enzyme: cycloartenol synthase [Oryza sativa], encoded by LOC_Os02g04710. Note: This enzyme has cycloartenol synthase activity when expressed in yeast. It does not appear to generate any side products but, the cycloartenol that it produces in the experiment is further metabolized by the yeast [PMID 21526825].
   enzyme: cycloartenol synthase [Arabidopsis thaliana], encoded by CAS1 (AT2G07050)
2. S-adenosyl-L-methionine + cycloartenol => S-adenosyl-L-homocysteine + cyclolaudenol + H+ (EC 2.1.1.142)
   no enzyme is linked to this step in the database
3. cyclolaudenol + 6 ferrocytochrome b5 + 3 dioxygen + 5 H+ => 4β-carboxycyclolaudenol + 6 ferricytochrome b5 + 4 H2O (EC 1.14.18)
   no enzyme is linked to this step in the database
4. 4β-carboxycyclolaudenol + H+ => 4α, 14α-dimethyl ergosta-8,25(27)-dienol + CO2 (EC 4.4.1)
   no enzyme is linked to this step in the database
5. 4α, 14α-dimethyl ergosta-8,25(27)-dienol + 3 dioxygen + 3 reduced [NADPH-hemoprotein reductase] => 4α-methyl ergosta-8,14,25(27)-trienol + formate + 3 oxidized [NADPH-hemoprotein reductase] + 4 H2O + H+ (EC 1.14.14.154)
   no enzyme is linked to this step in the database
6. 4α-methyl ergosta-8,14,25(27)-trienol + NADPH + H+ => 4α-methyl ergosta-8,25(27)-dienol + NADP+ (EC 1.3.1.70)
   no enzyme is linked to this step in the database
7. 4α-methyl ergosta-8,25(27)-dienol + 6 ferrocytochrome b5 + 3 dioxygen + 5 H+ => 4α-carboxy-ergosta-8,25(27)-dienol + 6 ferricytochrome b5 + 4 H2O
   no enzyme is linked to this step in the database
8. 4α-carboxy-ergosta-8,25(27)-dienol + H+ => ergosta-8,25(27)-dienol + CO2 (EC 4.1.1)
   no enzyme is linked to this step in the database
9. ergosta-8,25(27)-dienol => ergosta-7,25(27)-dienol (EC 5.3.3)
   no enzyme is linked to this step in the database
10. ergosta-7,25(27)-dienol + H+ + NADPH => fungisterol + NADP+ (EC 1.3.1)
   no enzyme is linked to this step in the database
11. fungisterol + 2 ferrocytochrome b5 + dioxygen + 2 H+ => ergosta-5,7-dienol + 2 ferricytochrome b5 + 2 H2O (EC 1.14.19.20)
   enzyme: ergost-7-enol C-5 desaturase [Chlamydomonas reinhardtii], encoded by ERG3; evidence: PMID 20084111, 22591742. Note: ERG3 (CrERG3 in Chlamydomonas reinhardtii) is a sterol C-5 desaturase that introduces a double bond in the B ring of the sterol backbone. Based on functional complementation of a yeast erg3Δ mutant, CrERG3 was originally believed to act on episterol. However, based on radiotracer experiments in Chlamydomonas reinhardtii it seems more likely that CrERG3 acts on ergost-7-enol and poriferst-7-enol, two intermediate compounds in the algal ergosterol biosynthesis and 7-dehydroporiferasterol biosynthesis pathways. These two compounds are important components of Chlamydomonas cell membranes. The hypothesized differences in the substrate preferences of ScERG3 and CrERG3 may explain the incomplete complementation that was observed, but further experiments will be required to determing the in vivo substrates of CrERG3.
12. ergosta-5,7-dienol + NADP+ => ergosterol + NADPH + H+ (EC 1.3.1)
   no enzyme is linked to this step in the database
13. H+ + pyruvate + D-glyceraldehyde 3-phosphate => 1-deoxy-D-xylulose 5-phosphate + CO2 (EC 2.2.1.7)
   enzyme: 1-deoxy-D-xylulose 5-phosphate synthase [Arabidopsis thaliana], encoded by CLA1 (AT4G15560); evidence: PMID 10982425. Note: The Arabidopsis thaliana CLA1 gene was heterologously expressed in E. coli as a fusion protein (GST-CLA1). The fusion protein was tested for its ability to catalyze the formation of 1-deoxy-D-xylulose 5-phosphate (DXP) in the presence of pyruvate and glyceraldehyde-3-phosphate and thereby confirmed the DXP synthase activity of the protein. Additionally, the mutant plants cla1-1 display an albino phenotype (no chlorophyll production) which can be partially rescued by the supplementation of synthetic, non-phosphorylated DX (1-deoxy-D-xylulose) in the growth medium.
14. 1-deoxy-D-xylulose 5-phosphate + NADPH + H+ <=> 2-C-methyl-D-erythritol 4-phosphate + NADP+ (EC 1.1.1.267)
   enzyme: 1-deoxy-D-xylulose 5-phosphate reductoisomerase [Arabidopsis thaliana], encoded by DXR (AT5G62790); located in chloroplast; evidence: PMID 12177470. Note: The Arabidopsis thaliana DXR gene was heterologously expressed in an E. coli lethal mutant defective in the dxr gene and shown to rescue the mutant phenotype. Rescue was achieved with two truncated version of the Arabidopsis DXR gene: a long version missing some of the N-terminal region (residues 55-477) and a shorter version missing the entire N-terminal region (residue 81-477). Importantly however, the longer version led to a more vigorous growth of the rescued cells, demonstrating that the N-terminal proline-rich region (residues 57-80) contains elements that are important for activity or stability of the protein when expressed in E. coli.
15. H+ + 2-C-methyl-D-erythritol 4-phosphate + CTP => 4-(cytidine 5'-diphospho)-2-C-methyl-D-erythritol + pyrophosphate (EC 2.7.7.60)
   enzyme: 4-diphosphocytidyl-2C-methyl-D-erythritol synthase [Arabidopsis thaliana], encoded by MCT (AT2G02500); evidence: PMID 10841550. Note: The Arabidopsis thaliana MCT gene was heterologously expressed in E. coli. The recombinant protein was purified to homogeneity and shown to catalyze the transfer of a cytidyl phosphate group to 2C-methyl-D-erythritol 4-phosphate, a function also known as 4-diphosphocytidyl-2C-methyl-D-erythritol synthase activity. The enzyme was shown to be able to use several nucleotide triphosphates as substrates although CTP was by far the best substrate. Additionally, the recombinant enzyme demonstrated an absolute requirement for divalent cations (Mg2+ resulted in the highest activity).
16. 4-(cytidine 5'-diphospho)-2-C-methyl-D-erythritol + ATP => H+ + 2-phospho-4-(cytidine 5'-diphospho)-2-C-methyl-D-erythritol + ADP (EC 2.7.1.148)
   enzyme: 4-diphosphocytidyl-2-C-methyl-D-erythritol kinase [Solanum lycopersicum], encoded by YchB; activated by Mg2+; evidence: PMID 10880567. Note: The Solanum lycopersicum (tomato) ortholog of the Escherichia coli ispE gene encodes a protein which phosphorylates the position 2 hydroxy group of 4-diphosphocytidyl-2C-methyl-D-erythritol. This was shown by heterologously expressing the tomato gene in Escherichia coli and purifying to homogeneity the recombinant gene product. The resulting protein was assayed and shown to have 4-diphosphocytidyl-2C-methyl-D-erythritol kinase activity. Divalent cations, preferably Mg2+, are required for activity. This enzyme was unable to catalyze the phosphorylation of isopentenyl monophosphate.
17. 2-phospho-4-(cytidine 5'-diphospho)-2-C-methyl-D-erythritol => 2-C-methyl-D-erythritol-2,4-cyclopyrophosphate + CMP (EC 4.6.1.12)
   enzyme: 2C-methyl-D-erythritol 2,4-cyclodiphosphate synthase [Arabidopsis thaliana], encoded by IspF (AT1G63970); evidence: PMID 16231155. Note: The Arabidopsis thaliana IspF gene was heterologously expressed in an E. coli lethal mutant defective in the ispF gene and shown to rescue the mutant phenotype. Seedlings defective in the Arabidopsis gene display an albino phenotype containing less than 1% and about 2% of the wildtype chlorophylls and carotenoids content, respectively.
18. 2-C-methyl-D-erythritol-2,4-cyclopyrophosphate + a reduced flavodoxin => (E)-4-hydroxy-3-methylbut-2-en-1-yl pyrophosphate + an oxidized flavodoxin + H2O + H+ (EC 1.17.7.3)
   no enzyme is linked to this step in the database
19. (E)-4-hydroxy-3-methylbut-2-en-1-yl pyrophosphate + a reduced flavodoxin => 3-methylbut-3-en-1-yl pyrophosphate + an oxidized flavodoxin + H2O (EC 1.17.7.4)
   no enzyme is linked to this step in the database
20. 3-methylbut-3-en-1-yl pyrophosphate <=> prenyl pyrophosphate (EC 5.3.3.2)
   enzyme: isopentenyl diphosphate isomerase [Arabidopsis thaliana], encoded by IPP2 (AT3G02780); evidence: PMID 9484444, 18303110. Note: The Arabidopsis thaliana IPP2 gene was heterologously expressed in E. coli. Clarified crude extracts containing IPP2 were shown to possess isopentenyl diphosphate (IPP) isomerase activity, well above background levels. This enzyme allows for the interconversion of IPP with dimethylallyldiphosphate (DMAPP). There is genetic evidence that this protein functions in the mevalonate pathway I (eukaryotes and bacteria) but not the MEP biosynthetic pathway.
   enzyme: isopentenyl-diphosphate delta-isomerase [Arabidopsis thaliana], encoded by IPP2 (AT3G02780); evidence: PMID 9484444, 18303110. Note: The Arabidopsis thaliana IPP2 gene was heterologously expressed in E. coli. Clarified crude extracts containing IPP2 were shown to possess isopentenyl diphosphate (IPP) isomerase activity, well above background levels. This enzyme allows for the interconversion of IPP with dimethylallyldiphosphate (DMAPP). There is genetic evidence that this protein functions in the mevalonate pathway I (eukaryotes and bacteria) but not the MEP biosynthetic pathway.
   enzyme: isopentenyl pyrophosphate isomerase [Capsicum annuum], gene not recorded. Note: The enzyme was isolated by affinity chromatography and purified to homogeneity from Capsicum chromoplasts. In chromoplasts, this protein behaves as an intergral component of the phytoene synthase complex involved in superpathway of carotenoid biosynthesis in plants. The enzyme is devoid of prenyltransferase activity.
   enzyme: isopentenyl diphosphate isomerase [Arabidopsis thaliana], encoded by IPP1 (AT5G16440); evidence: PMID 9484444, 18303110. Note: The Arabidopsis thaliana IPP1 gene was heterologously expressed in E. coli. Clarified crude extracts containing IPP1 were shown to possess isopentenyl diphosphate (IPP) isomerase activity, well above background levels. This enzyme allows for the interconversion of IPP with dimethylallyldiphosphate (DMAPP). There is genetic evidence that this protein functions in the mevalonate pathway I (eukaryotes and bacteria) but not the MEP biosynthetic pathway.
   enzyme: isopentenyl-diphosphate delta-isomerase [Arabidopsis thaliana], encoded by IPP1 (AT5G16440); evidence: PMID 9484444, 18303110. Note: The Arabidopsis thaliana IPP1 gene was heterologously expressed in E. coli. Clarified crude extracts containing IPP1 were shown to possess isopentenyl diphosphate (IPP) isomerase activity, well above background levels. This enzyme allows for the interconversion of IPP with dimethylallyldiphosphate (DMAPP). There is genetic evidence that this protein functions in the mevalonate pathway I (eukaryotes and bacteria) but not the MEP biosynthetic pathway.
21. (E)-4-hydroxy-3-methylbut-2-en-1-yl pyrophosphate + a reduced flavodoxin => prenyl pyrophosphate + an oxidized flavodoxin + H2O (EC 1.17.7.4)
   no enzyme is linked to this step in the database
   follows step 18
22. prenyl pyrophosphate + 3-methylbut-3-en-1-yl pyrophosphate => geranyl pyrophosphate + pyrophosphate (EC 2.5.1.1)
   enzyme: dimethylallyltranstransferase [Arabidopsis thaliana], encoded by FPS1 (AT5G47770); evidence: PMID 8631820, 7858223. Note: The Arabidopsis thaliana gene FPS1 was shown to complement the mutant phenotype of the Saccharomyces cerevisiae mutant strain CC25 which bears a leaky mutation (erg20) preventing the condensation of GPP with IPP to form FPP, resulting in a lethal phenotype. The complementation experiment therefore demonstrates the ability of FPS to catalyze the conversion of GPP into FPP. Moreover, the Arabidopsis gene was also able to complement another S. cerevisiae mutant strain (DD163) where the FPP synthase gene was fully disrupted, showing that the FPS1 catalyzes both IPP condensation steps.
   enzyme: geranylpyrophosphate synthase [Arabidopsis thaliana], encoded by GPPS (AT2G34630); evidence: PMID 11069698. Note: The Arabidopsis thaliana protein encoded by the GPPS gene was expressed in E. coli. Extracts of the bacteria recombinantly expressing the heterologous protein were shown to catalyze the condensation of DMAPP and IPP into GPP. The protein fused to the reporter GFP was shown to localize in the chloroplasts of Arabidopsis leaves. The enzyme was not able to accept any other allylic diphosphate substrates (GPP, FPP, GGPP) for prenyl condensation.
   enzyme: geranyl pyrophosphate synthase [Capsicum annuum], encoded by GGPS1-C; located in plastid; evidence: PMID 1303794, 7888631. Note: The enzyme was isolated by affinity chromatography and purified to homogeneity from Capsicum chromoplasts. It is a homodimeric enzyme. In chromoplasts, this protein behaves as an integral component of the phytoene synthase complex involved in superpathway of carotenoid biosynthesis in plants. The enzyme is devoid of isopentenyl pyrophosphate isomerase activity.
   enzyme: Z,Z-farnesyl pyrophosphate synthase [Solanum habrochaites], encoded by zFPS; evidence: PMID 19155349. Note: A cDNA clone was isolated from the glandular trichomes of Wild tomato Solanum habrochaites. The cDNA encodes a protein that can catalyze the conversion of 3-methylbut-3-en-1-yl pyrophosphate and prenyl pyrophosphate into (2Z,6Z)-farnesyl pyrophosphate. This gene bears homology to kaurene synthases and co-segrgates with SBS (santalene and bergamotene synthase). It is specifically expressed in the trichomes.
   enzyme: geranyl diphosphate synthase [Clarkia breweri], encoded by G-15940; evidence: PMID 11848932, 15031409. Note: GPP synthase (GPPS) catalyzes the synthesis of the C10 monoterpene geranyl diphosphate (GPP) from the C5 compounds isopentenyl diphosphate and dimethylallyl diphosphate. Clarkia breweri has a floral scent rich in monoterpenes and possesses a heterodimeric GPPS similar to the one reported from Mentha x piperita (peppermint). A cDNA encoding the small subunit of the enzyme was isolated from Clarkia breweri and shown to have 45% amino acid sequence identity to the Mentha x piperita GPPS small subunit. The Clarkia breweri small subunit was coexpressed with the large subunit from Mentha x piperita and had geranyl diphosphate synthase activity.
   enzyme: geranyl pyrophosphate synthase [Hevea brasiliensis], encoded by hbgg; evidence: PMID 12531482. Note: A cDNA of Hevea brasiliensis (hggp) was shown to encode for a protein with geranylgeranyl diphosphate synthase activity (GGPP synthase). The protein, expressed in E.coli and purified, has a broad pH profile with a wide optimum range around 8-9. The enzyme is inactive when assayed in metal-free buffer, and the activity is recovered upon addition of Mg2+ or Mn2+ to the reaction mixture (optima: 5 mM and 0.1 mM, respectively). The enzyme is predicted to be targeted to the chloroplast although this assertion has not been experimentally verified.
   enzyme: geranyl pyrophosphate synthase [Mentha x piperita], gene not recorded; inhibited by alendronate, pamidronate, zoledronate (competitive), herbicide 14A, minodronate (competitive), risedronate; evidence: PMID 11733504, 10557273, 14725857. Note: A protein complex with geranylpyrophosphate synthase (GPPS) activity isolated from peppermint (Mentha x piperita) is composed of two subunits: a large subunit resembling geranylgeranyl pyrophosphate synthases, and a small subunit that does not resemble any known prenyltransferases. Neither subunit is active in prenyltransfer catalysis when expressed alone ). The complex was inactive with GPP or farnesyl pyrophosphate (FPP) as cosubstrates and was therefore devoid of FPP and GGPP synthase activity. Although the complex was initially characterized as a heterodimer, a recent study has shown that most (~ 70%) of the catalytic activity coelutes with a heterotetramer (dimer of the heterodimeric form) whilst the heterodimer accounts for the remaining activity (~ 30%). A number of hybrid complexes were generated using the small subunit of GPPS with geranylgeranyldiphosphate synthases from Taxus Canadensis and Abies grandis (which normally forms homodimers). In both cases, the presence of the GPPS small subunit conferred the ability to the hybrid complexes to catalyze mostly the production of GPP from DMAPP and IPP, suggesting that the small subunit serves to bind to and constrict the GGPPS active site cavity, thereby restricting the ability to conduct elongation beyond the C10 stage.
   enzyme: dimethylallyltranstransferase [Artemisia annua], encoded by FPS1. Note: Catalyzes the sequential condensation of isopentenyl pyrophosphate with dimethylallyl pyrophosphate to form geranylpyrophosphate which leads to the final product farnesyl pyrophosphate.
   enzyme: dimethylallyltranstransferase [Arabidopsis thaliana], encoded by FPS2 (AT4G17190); evidence: PMID 8631820
23. geranyl pyrophosphate + 3-methylbut-3-en-1-yl pyrophosphate => (2E,6E)-farnesyl pyrophosphate + pyrophosphate (EC 2.5.1.10)
   enzyme: geranyltranstransferase [Arabidopsis thaliana], encoded by FPS1 (AT5G47770); evidence: PMID 8631820, 7858223. Note: The Arabidopsis thaliana gene FPS1 was shown to complement the mutant phenotype of the Saccharomyces cerevisiae mutant strain CC25 which bears a leaky mutation (erg20) preventing the condensation of GPP with IPP to form FPP, resulting in a lethal phenotype. The complementation experiment therefore demonstrates the ability of FPS to catalyze the conversion of GPP into FPP. Moreover, the Arabidopsis gene was also able to complement another S. cerevisiae mutant strain (DD163) where the FPP synthase gene was fully disrupted, showing that the FPS1 catalyzes both IPP condensation steps.
   enzyme: farnesyl pyrophosphate synthase [Capsicum annuum], encoded by GGPS1-C; located in plastid; evidence: PMID 1303794, 7888631. Note: The enzyme was isolated by affinity chromatography and purified to homogeneity from Capsicum chromoplasts. It is a homodimeric enzyme. In chromoplasts, this protein behaves as an integral component of the phytoene synthase complex involved in superpathway of carotenoid biosynthesis in plants. The enzyme is devoid of isopentenyl pyrophosphate isomerase activity.
   enzyme: farnesyl diphosphate synthase [Solanum lycopersicum], encoded by LeFPS1 (SGN-U313326); evidence: PMID 10938353. Note: A cDNA was isolated from young tomato (Solanum lycopersicum) fruits. The cDNA was cloned and expressed in Escherichia coli where it was tested for farnesyl pyrophosphate synthetase activity in the prescence of geranyl diphosphate and isopentenyl diphosphate. The enzyme catalyzed the formation of farnesol. The molecular weight was determined at 39 kDa. This enzyme is involved in sterol and sesuiterperpene synthesis.
   enzyme: farnesyl diphosphate synthase [Ginkgo biloba], encoded by FPS; evidence: PMID 15528989. Note: The Ginkgo biloba gene FPS was shown to complement the mutant phenotype of the Saccharomyces cerevisiae mutant strain CC25 which bears a leaky mutation (erg20) preventing the condensation of GPP with IPP to form FPP, resulting in a lethal phenotype. The complementation experiment therefore demonstrates the ability of FPS to catalyze the conversion of GPP into FPP. Although it is postulated that the enzyme also catalyzes EC reaction 2.5.1.1, this has not been experimentally proven. The protein was postulated to be cytosolic.
   enzyme: farnesyl pyrophosphate synthase [Hevea brasiliensis], encoded by hbgg; evidence: PMID 12531482. Note: A cDNA of Hevea brasiliensis (hggp) was shown to encode for a protein with geranylgeranyl diphosphate synthase activity (GGPP synthase). The protein, expressed in E.coli and purified, has a broad pH profile with a wide optimum range around 8-9. The enzyme is inactive when assayed in metal-free buffer, and the activity is recovered upon addition of Mg2+ or Mn2+ to the reaction mixture (optima: 5 mM and 0.1 mM, respectively). The enzyme is predicted to be targeted to the chloroplast although this assertion has not been experimentally verified.
   enzyme: geranyltranstransferase [Arabidopsis thaliana], encoded by FPS2 (AT4G17190); evidence: PMID 8631820
24. 2 (2E,6E)-farnesyl pyrophosphate => presqualene pyrophosphate + pyrophosphate (EC 2.5.1.103)
   enzyme: Glyma.11G112000 [Glycine max], encoded by Glyma.11G112000
   enzyme: Glyma.12G038200 [Glycine max], encoded by Glyma.12G038200
   enzyme: squalene synthase [Arabidopsis thaliana], encoded by SQS1 (AT4G34640); evidence: PMID 7892265, 9363754. Note: Squalene synthase (SQS) is an endoplasmic reticulum enzyme that converts two molecules of farnesyl diphosphate into squalene. It is a bifunctional enzyme that catalyzes i) the condensation of two farnesyl diphosphate molecules into a presqualene diphosphate intermediate, then ii) the reductive rearrangement of this intermediate into squalene in the presence of NADPH and Mg2+. In Arabidopsis SQS has two isoforms: SQS1 and SQS2, which are organized in tandem array.
   enzyme: squalene synthase [Panax ginseng], encoded by PSS; evidence: PMID 15356323. Note: A cDNA clone was isolated from ginseng leaf. The cDNA was recombinantly expressed in transgenic plants and the molecular weight of the protein was determined at 47.0 kDa. The protein was shown to catalyze the conversion of farnesyl diphosphate to squalene.
   enzyme: squalene synthase [Arabidopsis thaliana], encoded by SQS2 (AT4G34650); evidence: PMID 9363754. Note: Squalene synthase (SQS) is an endoplasmic reticulum enzyme that converts two molecules of farnesyl diphosphate into squalene. It is a bifunctional enzyme that catalyzes i) the condensation of two farnesyl diphosphate molecules into a presqualene diphosphate intermediate, then ii) the reductive rearrangement of this intermediate into squalene in the presence of NADPH and Mg2+. In Arabidopsis SQS has two isoforms: SQS1 and SQS2, which are organized in tandem array. SQS2 is highly homologous to SQS1.
25. presqualene pyrophosphate + NAD(P)H + H+ => squalene + NAD(P)+ + pyrophosphate (EC 2.5.1.21)
   enzyme: Glyma.11G112000 [Glycine max], encoded by Glyma.11G112000
   enzyme: Glyma.12G038200 [Glycine max], encoded by Glyma.12G038200
   enzyme: squalene synthase [Botryococcus braunii], encoded by SS; evidence: PMID 10620354. Note: A cDNA clone was isolated Botryococcus braunii.This cDNA encoded a enzyme of 461 amino acids with homology 52% identity with Nicotiana tabacum, 51% with Arabidopsis thaliana, 48%. Expression in E.coli showed a increase in the levels of bacterial SS enzyme activity and no C30 botryococcene synthase activity.
   enzyme: squalene synthase [Arabidopsis thaliana], encoded by SQS1 (AT4G34640); evidence: PMID 7892265, 9363754. Note: Squalene synthase (SQS) is an endoplasmic reticulum enzyme that converts two molecules of farnesyl diphosphate into squalene. It is a bifunctional enzyme that catalyzes i) the condensation of two farnesyl diphosphate molecules into a presqualene diphosphate intermediate, then ii) the reductive rearrangement of this intermediate into squalene in the presence of NADPH and Mg2+. In Arabidopsis SQS has two isoforms: SQS1 and SQS2, which are organized in tandem array.
   enzyme: squalene synthase [Panax ginseng], encoded by PSS; evidence: PMID 15356323. Note: A cDNA clone was isolated from ginseng leaf. The cDNA was recombinantly expressed in transgenic plants and the molecular weight of the protein was determined at 47.0 kDa. The protein was shown to catalyze the conversion of farnesyl diphosphate to squalene.
   enzyme: squalene synthase [Arabidopsis thaliana], encoded by SQS2 (AT4G34650); evidence: PMID 9363754. Note: Squalene synthase (SQS) is an endoplasmic reticulum enzyme that converts two molecules of farnesyl diphosphate into squalene. It is a bifunctional enzyme that catalyzes i) the condensation of two farnesyl diphosphate molecules into a presqualene diphosphate intermediate, then ii) the reductive rearrangement of this intermediate into squalene in the presence of NADPH and Mg2+. In Arabidopsis SQS has two isoforms: SQS1 and SQS2, which are organized in tandem array. SQS2 is highly homologous to SQS1.
26. squalene + dioxygen + a reduced [NADPH-hemoprotein reductase] => (3S)-2,3-epoxy-2,3-dihydrosqualene + H2O + an oxidized [NADPH-hemoprotein reductase] (EC 1.14.14.17)
   enzyme: squalene epoxidase [Arabidopsis thaliana], encoded by SQE2 (AT2G22830), SQE1 (AT1G58440), SQE3 (AT4G37760); evidence: PMID 17426032. Note: There are six putative squalene epoxidase genes in the Arabidopsis genome, SQE1 (At1g58440), SQE2 (At2g22830), SQE3 (At4g37760), SQE4 (At5g24140), SQE5 (At5g24150) and SQE6 (At5g24160). Only three of them, SQE1, SQE2 and SQE3, were able to complement a yeast mutant.
   enzyme: squalene monooxygenase [Arabidopsis thaliana], encoded by SQE1 (AT1G58440); evidence: PMID 17426032. Note: There are six putative squalene epoxidase genes in the Arabidopsis genome, SQE1 (At1g58440), SQE2 (At2g22830), SQE3 (At4g37760), SQE4 (At5g24140), SQE5 (At5g24150) and SQE6 (At5g24160). Only three of them, SQE1, SQE2 and SQE3, were able to complement a yeast mutant.
   enzyme: squalene epoxidase [Panax notoginseng], encoded by SE; evidence: PMID 17852349. Note: A cDNA clone was isolated from ginseng Panax notoginseng root. The nucleotide sequence contains 1611 nucleotides and encodes 537 amino acid residues and the molecular weight of the protein was determined at 59.14 kDa. The protein was shown to catalyze the conversion of squalene to 2, 3-epoxysqualene which is one of the rate limiting steps in ginseng/saponin biosynthetic pathway.

Genes (34): KcCAS, cs1, OSCPNX1, RcCAS, ACX, LOC_Os02g04710, CAS1, ERG3, CLA1, DXR, MCT, YchB, IspF, IPP2, IPP1, FPS1, GPPS, GGPS1-C, zFPS, G-15940, hbgg, FPS2, LeFPS1, FPS, Glyma.11G112000, Glyma.12G038200, SQS1, PSS, SQS2, SS, SQE2, SQE1, SQE3, SE

The pathway described above is: superpathway of ergosterol biosynthesis II

Identifier: PWY-7156
Pathway class: Ergosterol Biosynthesis
Sub-pathways: cycloartenol biosynthesis; ergosterol biosynthesis II; methylerythritol phosphate pathway I; trans, trans-farnesyl pyrophosphate biosynthesis; epoxysqualene biosynthesis
Linked pathways: acetyl-CoA -> pyruvate decarboxylation to acetyl CoA I
Expected taxonomic range: Chlorophyta
References: PMID 22591742, 11289606

Summary:
Ergosterol is a major sterol found in green algae, including Chlamydomonas reinhardtii where it accounts for roughly 55% of the total sterol content found when analyzing whole cells or isolated flagella. Ergosterol is typically found in plasma membranes where it may affect membrane flexibility and fluidity. It is unclear whether sterols also play signaling roles in green algae. The primary evidence for this pathway comes from radiotracer studies demonstrating that green algae exclusively use the methylerythritol phosphate pathway I for polyisoprenoid precursor biosynthesis [PMID 11289606, 10584331] and from radiotracer and metabolite-based experiments demonstrating that Chlamydomonas reinhardtii synthesizes ergosterol via a Δ25(27)-olefin pathway [PMID 22591742] distinct from the Δ24(28)-olefin pathway found in yeast and other fungi [PMID 346585, 2654239]. Another notable difference between this pathway and the superpathway of ergosterol biosynthesis I typically found in fungi is the use of cycloartenol rather than lanosterol as the primary backbone for ergosterol biosynthesis II [PMID 20333205, 22591742]. This superpathway describes the complete pathway for the synthesis of ergosterol from the central metabolites D-glyceraldehyde 3-phosphate and pyruvate. It includes several subpathways, including the methylerythritol phosphate pathway I pathway, which describes the synthesis of the isopreoid building blocks dimethylallyl diphosphate and isopentenyl diphosphate, trans, trans-farnesyl diphosphate biosynthesis, which describes the synthesis of this central intermediate, which feeds into many different metabolic routes, epoxysqualene biosynthesis, which describes the first committed step for the synthesis of sterols, generating (3S)-2,3-epoxy-2,3-dihydrosqualene, and finally the pathways for egosterol biosynthesis in green algae (Chlorophyta), and possibly, in sponges (Porifera).
